Pathway figure: Putative regulation of the FoxO1 pathway in response to ischemia
Paper: Identification of a Mechanism Underlying Regulation of the Anti-Angiogenic Forkhead Transcription Factor FoxO1 in Cultured Endothelial Cells and Ischemic Muscle. Malgorzata Milkiewicz, et al. Am J Pathol. 2011 Feb;178(2):935-944. PMC3069838, F8
Text mining of the figure suggests these Homo sapiens genes: FOXO6, AKT1, AKT2, FOXO3, AKT3, YWHAQ, FOXO1, FOXO4, MDM2

Caption: Putative regulation of the FoxO1 pathway in response to ischemia. Ischemia induces metabolic stress and reduces signaling through growth factors and shear stress receptors. Decreased activation of Akt results in lower phosphorylation of FoxO1 and also lower phosphorylation of the E3 ubiquitin ligase Mdm2, together resulting in reduced degradation of FoxO1 protein. Nutrient stress also may evoke signals that induce FoxO1 nuclear localization, where it can act as a transcriptional regulator. Cell cycle arrest through decreased expression of activators (cyclin D1) and enhanced production of inhibitors (p27Kip1) is one outcome of FoxO1 activation that may impede a recovering angiogenic response in muscle tissue.
